# Talatizamine
KEGG compound C08713

## Properties
  Formula: C24H39NO5
  Exact mass: 421.2828
  Mol weight: 421.57

## Classification
  Phytochemical compounds > Alkaloids > Alkaloids derived by amination reactions > Terpenoid alkaloids

## Cross-references
  CAS: 20501-56-8
  PubChem: 10906
  ChEBI: 9392
  KNApSAcK: C00001669
  J-GLOBAL: J391.823H
